KCTD10 (Homo sapiens): relations recorded in Comparative Toxicogenomics Database
This database curates links between chemicals and genes. Its gene-to-gene pairs are inferred by rule, often only because both genes are linked to the same chemical, so the cited papers may not show a direct effect.

KCTD10 has its expression controlled by INS [PMID 28628672].
KCTD10 is affected by (-)-epigallocatechin 3-gallate [PMID 22079256]; 3-isobutyl-1-methyl-7H-xanthine [PMID 28628672]; 4,4'-sulfonyldiphenol [PMID 28628672]; CGP 52608 [PMID 28238834]; Resveratrol [PMID 23557933]; acrolein [PMID 32699268]; acrylamide [PMID 32763439]; alpha-pinene [PMID 32699268]; aristolochic acid A [PMID 33212167]; atrazine [PMID 22378314, 22982499]; benzo[a]pyrene diol epoxide I [PMID 19150397]; bisphenol A [PMID 28628672]; bisphenol F [PMID 28628672]; bortezomib [PMID 20977926]; copper(II) sulfate [PMID 19549813]; coumarin [PMID 35688186]; cyclosporin A [PMID 27989131]; dexamethasone [PMID 28628672]; doxorubicin [PMID 29803840]; indometacin [PMID 28628672]; lead(0) [PMID 28903495]; menadione [PMID 20044591]; methotrexate [PMID 24449571]; ozone [PMID 32699268]; paracetamol [PMID 22230336].
KCTD10 is affected by potassium chromate [PMID 22079256]; rotenone [PMID 29955902]; sodium arsenite [PMID 29319823]; sunitinib [PMID 31533062]; urethane [PMID 28818685]; valproic acid [PMID 23179753]; volatile organic compound [PMID 32699268].
KCTD10 is in a complex with RORA.